Purine metabolism in an organism that the file does not name
Subsystem of OptFlux repository model iCyn731, a genome-scale metabolic model of an organism that the file does not name. It holds 64 reactions and 47 genes.
The model file names no subsystems; reactions are grouped by the subsystem or pathway that their identifiers have in BiGG, VMH, KEGG or MetaCyc, so a group may be only a fragment of its pathway.

reaction | equation | compartment | EC | gene rule | PMID
ATP:AMP phosphotransferase | ATP + AMP <=> 2 ADP | cytosol | 2.7.4.3 | Cyan7425_1311 | -
5'-nucleotidase (AMP) | H2O + AMP => H+ + Phosphate + Adenosine | cytosol | 3.1.3.5 | Cyan7425_1464 | -
Adenosine aminohydrolase | H2O + H+ + Adenosine => NH3 + Inosine | cytosol | 3.5.4.4 | Cyan7425_1375 | -
inosine:orthophosphate ribosyltransferase | H+ + Phosphate + Inosine <=> Ribose 1-phosphate + HYXN | cytosol | 2.4.2.1 | Cyan7425_0777 | -
Xanthine:NAD+ oxidoreductase | H2O + NAD + HYXN => NADH + H+ + XAN | cytosol | 1.1.1.204 | Cyan7425_0102 and Cyan7425_0101 and Cyan7425_0100 | -
xanthine:NAD+ oxidoreductase | H2O + NAD + XAN => NADH + H+ + Urate | cytosol | 1.1.1.204 | Cyan7425_0102 and Cyan7425_0101 and Cyan7425_0100 | -
Xanthosine:orthophosphate ribosyltransferase | H+ + Phosphate + Xanthosine <=> Ribose 1-phosphate + XAN | cytosol | 2.4.2.1 | Cyan7425_0777 | -
guanosine:orthophosphate ribosyltransferase | H+ + Phosphate + Guanosine <=> Ribose 1-phosphate + Guanine | cytosol | 2.4.2.1 | Cyan7425_0777 | -
GMP:pyrophosphate phosphoribosyltransferase | PRPP + Guanine => PPi + GMP | cytosol | 2.4.2.7 | Cyan7425_1819 | -
ATP:(d)GMP phosphotransferase | ATP + GMP => ADP + GDP | cytosol | 2.7.4.8 | Cyan7425_4124 | -
5'-nucleotidase (GMP) | H2O + GMP => H+ + Phosphate + Guanosine | cytosol | 3.1.3.5 | Cyan7425_1464 | -
Guanine aminohydrolase | H2O + H+ + Guanine => NH3 + XAN | cytosol | 3.5.4.3 | Cyan7425_0576 | -
Deoxyguanosine:orthophosphate ribosyltransferase | H+ + Phosphate + Deoxyguanosine <=> Guanine + deoxyribose-1-phosphate | cytosol | 2.4.2.1 | Cyan7425_0777 | -
Deoxyinosine:orthophosphate ribosyltransferase | H+ + Phosphate + Deoxyinosine <=> HYXN + deoxyribose-1-phosphate | cytosol | 2.4.2.1 | Cyan7425_0777 | -
Deoxyadenosine:orthophosphate ribosyltransferase | H+ + Phosphate + Deoxyadenosine <=> Adenine + deoxyribose-1-phosphate | cytosol | 2.4.2.1 | Cyan7425_0777 | -
AMP:pyrophosphate phosphoribosyltransferase | Adenine + PRPP => PPi + AMP | cytosol | 2.4.2.7 | Cyan7425_1819 | -
Adenosine:orthophosphate ribosyltransferase | H+ + Phosphate + Adenosine <=> Adenine + Ribose 1-phosphate | cytosol | 2.4.2.1 | Cyan7425_0777 | -
ATP:nucleoside-diphosphate phosphatransferase | ATP + GDP <=> ADP + GTP | cytosol | 2.7.4.6 | Cyan7425_3912 | -
GTP phosphohydrolase (vesicle-releasing) | H2O + GTP => H+ + Phosphate + GDP | cytosol | 3.6.5.3 | Cyan7425_0708 | -
Guanosine 5'-triphosphate pyrophosphohydrolase | H2O + GTP => H+ + PPi + GMP | cytosol | 3.6.1.19 | Cyan7425_2032 | -
ATP:GTP 3'-pyrophosphotransferase | ATP + GTP => AMP + Guanosine 5'-triphosphate,3'-diphosphate | cytosol | 2.7.6.5 | Cyan7425_2572 | -
Guanosine 3'-diphosphate 5'-triphosphate 5'-phosphohydrolase | H2O + Guanosine 5'-triphosphate,3'-diphosphate <=> H+ + Phosphate + Guanosine 3',5'-bis(diphosphate) | cytosol | 3.6.1.11, 3.6.1.40 | Cyan7425_1083 | -
Guanosine-3',5'-bis(diphosphate) 3'-pyrophosphohydrolase | H2O + Guanosine 3',5'-bis(diphosphate) => PPi + GDP | cytosol | 3.1.7.2 | Cyan7425_2572 | -
ADPribose ribophosphohydrolase | H2O + ADPribose => 2 H+ + AMP + ribose-5-phosphate | cytosol | 3.6.1.13 | Cyan7425_0237 | -
5-Phosphoribosylamine:pyrophosphate phosphoribosyltransferase | H2O + L-Glutamine + PRPP => L-Glutamate + PPi + 5-Phosphoribosylamine | cytosol | 2.4.2.14 | Cyan7425_3588 | -
5-Phospho-D-ribosylamine:glycine ligase (ADP-forming) | ATP + Glycine + 5-Phosphoribosylamine => H+ + ADP + Phosphate + GAR | cytosol | 6.3.4.13 | Cyan7425_1775 | -
10-Formyltetrahydrofolate:5'-phosphoribosylglycinamide | 10-Formyltetrahydrofolate + GAR <=> H+ + Tetrahydrofolate + N-Formyl-GAR | cytosol | 2.1.2.2 | Cyan7425_4900 | -
10-Formyltetrahydrofolate:5'-phosphoribosyl-5-amino-4- | 10-Formyltetrahydrofolate + AICAR <=> Tetrahydrofolate + FAICAR | cytosol | 2.1.2.3 | Cyan7425_1454 | -
IMP 1,2-hydrolase (decyclizing) | H2O + IMP <=> FAICAR | cytosol | 3.5.4.10 | Cyan7425_1454 | -
5'-Phosphoribosylformylglycinamide:L-glutamine amido-ligase | H2O + ATP + L-Glutamine + N-Formyl-GAR => L-Glutamate + H+ + ADP + Phosphate + 5'-Phosphoribosylformylglycinamidine | cytosol | 6.3.5.3 | (Cyan7425_1556) and (Cyan7425_3198) and (Cyan7425_3587) | -
2-(Formamido)-N1-(5-phosphoribosyl)acetamidine cyclo-ligase | ATP + 5'-Phosphoribosylformylglycinamidine => H+ + ADP + Phosphate + AIR | cytosol | 6.3.3.1 | Cyan7425_3341 | -
5'-nucleotidase (IMP) | H2O + IMP => H+ + Phosphate + Inosine | cytosol | 3.1.3.5 | Cyan7425_1464 | -
IMP:NAD+ oxidoreductase | H2O + NAD + IMP => NADH + H+ + XMP | cytosol | 1.1.1.205 | Cyan7425_4230 | -
Xanthosine-5'-phosphate:ammonia ligase (AMP-forming) | NH3 + ATP + XMP => H+ + PPi + AMP + GMP | cytosol | 6.3.5.2 | Cyan7425_0294 | -
Xanthosine-5'-phosphate:L-glutamine amido-ligase (AMP-forming) | H2O + ATP + L-Glutamine + XMP => L-Glutamate + H+ + PPi + AMP + GMP | cytosol | 6.3.5.2 | Cyan7425_0294 | -
5'-nucleotidase (XMP) | H2O + XMP => H+ + Phosphate + Xanthosine | cytosol | 3.1.3.5 | Cyan7425_1464 | -
IMP:L-aspartate ligase (GDP-forming) | L-Aspartate + GTP + IMP => 2 H+ + Phosphate + GDP + Adenylosuccinate | cytosol | 6.3.4.4 | Cyan7425_2532 | -
N6-(1,2-Dicarboxyethyl)AMP AMP-lyase | Adenylosuccinate <=> AMP + Fumarate | cytosol | 4.3.2.2 | Cyan7425_4233 | -
1-(5'-Phosphoribosyl)-5-amino-4-(N-succinocarboxamide)-imidazole | SAICAR <=> Fumarate + AICAR | cytosol | 4.3.2.2 | Cyan7425_4233 | -
5-formaminoimidazole-4-carboxamide-1-beta-D-ribofuranosyl | ATP + Formate + AICAR => ADP + Phosphate + FAICAR | cytosol | 6.3.4.- | Cyan7425_3780 | -
ATP:AMP phosphotransferase | ATP + dAMP <=> ADP + dADP | cytosol | 2.7.4.11 | Cyan7425_1311 | -
ATP:nucleoside-diphosphate phosphatransferase | ATP + dADP <=> ADP + dATP | cytosol | 2.7.4.6 | Cyan7425_3912 | -
5'-nucleotidase (dAMP) | H2O + dAMP => H+ + Phosphate + Deoxyadenosine | cytosol | 3.1.3.5 | Cyan7425_1464 | -
Deoxyadenosine aminohydrolase | H2O + H+ + Deoxyadenosine => NH3 + Deoxyinosine | cytosol | 3.5.4.4 | Cyan7425_1375 | -
ATP:nucleoside-diphosphate phosphatransferase | ATP + dIDP <=> ADP + dITP | cytosol | 2.7.4.6 | Cyan7425_3912 | -
1-(5-Phosphoribosyl)-5-amino-4-carboxyimidazole:L-aspartate ligase | L-Aspartate + ATP + 5'-Phosphoribosyl-4-carboxy-5-aminoimidazole <=> H+ + ADP + Phosphate + SAICAR | cytosol | 6.3.2.6 | Cyan7425_4496 | -
ADP:ATP adenylyltransferase | ATP + ADP => H+ + Phosphate + AppppA | cytosol | 2.7.7.53 | Cyan7425_4219 | -
ATP pyrophosphohydrolase | H2O + ATP => H+ + PPi + AMP | cytosol | 3.6.1.8 | Cyan7425_2032 | -
ATP phosphohydrolase (protein-secreting) | H2O + ATP => H+ + ADP + Phosphate | cytosol | 3.6.3.3 | Cyan7425_0990 or Cyan7425_1919 or Cyan7425_1994 or Cyan7425_2999 | -
GTP pyrophosphate-lyase (cyclizing) | GTP => PPi + cGMP | cytosol | 4.6.1.1 | Cyan7425_5318 or Cyan7425_2131 or Cyan7425_2377 or Cyan7425_3755 | -
Guanosine 3',5'-cyclic phosphate 5'-nucleotidohydrolase | H2O + cGMP => GMP | cytosol | 3.1.4.17 | Cyan7425_3861 | -
ATP pyrophosphate-lyase (cyclizing) | ATP => PPi + cAMP | cytosol | 4.6.1.1 | Cyan7425_5318 or Cyan7425_2131 or Cyan7425_2377 or Cyan7425_3755 | -
Adenosine 3',5'-phosphate 5'-nucleotidohydrolase | H2O + cAMP => AMP | cytosol | 3.1.4.17 | Cyan7425_3861 | -
Urea amidohydrolase | H2O + 2 H+ + Urea => 2 NH3 + CO2 | cytosol | 3.5.1.5 | (Cyan7425_2270) and (Cyan7425_2271) and (Cyan7425_2269) | -
1-(5-Phospho-D-ribosyl)-5-amino-4-imidazolecarboxylate carboxy-lyase | H+ + 5'-Phosphoribosyl-4-carboxy-5-aminoimidazole => CO2 + AIR | cytosol | 4.1.1.21 | Cyan7425_5169 | -
Ribonucleotide reductase: ADP | ADP + trdrd => H2O + dADP + trdox | cytosol | 1.17.4.1 | - | -
Ribonucleotide reductase: GDP | GDP + trdrd => H2O + dGDP + trdox | cytosol | 1.17.4.1 | - | -
ATP:nucleoside-diphosphate phosphatransferase | ATP + dGDP <=> ADP + dGTP | cytosol | 2.7.4.6 | Cyan7425_3912 | -
2'-Deoxyguanosine 5'-triphosphate pyrophosphohydrolase | H2O + dGTP => H+ + PPi + dGMP | cytosol | 3.6.1.19 | Cyan7425_2032 | -
5'-nucleotidase (dGMP) | H2O + dGMP => H+ + Phosphate + Deoxyguanosine | cytosol | 3.1.3.5 | Cyan7425_1464 | -
ATP:(d)GMP phosphotransferase | ATP + dGMP <=> ADP + dGDP | cytosol | 2.7.4.8 | Cyan7425_4124 | -
ATP:adenylylsulfate 3'-phosphotransferase | ATP + APS => H+ + ADP + 3-phosphoadenylylsulfate | cytosol | 2.7.1.25 | Cyan7425_3345 | -
ATP:sulfate adenylyltransferase | H+ + ATP + Sulfate => PPi + APS | cytosol | 2.7.7.4 | Cyan7425_0254 and Cyan7425_2080 | -
APS:ATP adenylyltransferase | ATP + APS => AppppA + Sulfate | cytosol | 2.7.7.53 | Cyan7425_4219 | -

Genes: Cyan7425_1311, Cyan7425_1464, Cyan7425_1819, Cyan7425_3912, Cyan7425_4124, Cyan7425_0708, Cyan7425_2572, Cyan7425_2032, Cyan7425_0237, Cyan7425_3588, Cyan7425_4233, Cyan7425_1454, Cyan7425_4230, Cyan7425_2532, Cyan7425_0294, Cyan7425_1375, Cyan7425_0102, Cyan7425_0101, Cyan7425_0100, Cyan7425_1775, Cyan7425_3341, Cyan7425_4900, Cyan7425_1556, Cyan7425_3198, Cyan7425_3587, Cyan7425_4496, Cyan7425_4219, Cyan7425_3345, Cyan7425_0254, Cyan7425_2080, Cyan7425_1083, Cyan7425_3780, Cyan7425_0990, Cyan7425_1919, Cyan7425_1994, Cyan7425_2999, Cyan7425_5318, Cyan7425_2131, Cyan7425_2377, Cyan7425_3755, Cyan7425_0576, Cyan7425_0777, Cyan7425_3861, Cyan7425_2270, Cyan7425_2271, Cyan7425_2269, Cyan7425_5169